(25R)-3-oxocholest-4-en-26-oyl-CoA (cpd35872) in ModelSEED biochemistry

formula C48H72N7O18P3S, charge -4, mass 1160.114; SMILES C[C@H](CCC[C@@H](C)[C@H]1CC[C@H]2[C@@H]3CCC4=CC(=O)CC[C@]4(C)[C@H]3CC[C@]12C)C(=O)SCCNC(=O)CCNC(=O)[C@H](O)C(C)(C)COP(=O)([O-])OP(=O)([O-])OC[C@H]1O[C@@H](n2cnc3c(N)ncnc32)[C@H](O)[C@@H]1OP(=O)([O-])[O-]; InChIKey QHTNQHCVKNUPEI-BKUXIBRWSA-J

Synonyms: (25R)-cholest-4-en-3-one-26-oyl-CoA

MetaCyc CPD-19066

Formed in:
- 3-oxocholest-4-en-26-oyl-CoA <=> (25R)-3-oxocholest-4-en-26-oyl-CoA (rxn42714)
- ATP + CoA + (25R)-3-oxo-4-cholesten-26-oate <=> PPi + AMP + (25R)-3-oxocholest-4-en-26-oyl-CoA (rxn47095)